Rad21: innate immunity interactions
Curated in InnateDB. Organism: Mus musculus.

Eed physically associates with Rad21 (physical association). coimmunoprecipitation, stem cell, embryo, PMID 24457600